Trappc5 (MGI:MGI:1913932)
GO-CAM causal activity model. Organism: Mus musculus.

Annotated activities:
- Trappc5 has protein binding; input Trappc3 [physical interaction: PMID 17027922]
Other statements:
- Trappc5 (part of TRAPP complex) [direct assay: PMID 17027922]